3-deoxy-D-manno-octulosonate biosynthesis in Francisella tularensis subsp. mediasiatica (strain FSC147)

Class: Carbohydrate biosynthesis

Sub-pathway: 3-deoxy-D-manno-octulosonate from D-ribulose 5-phosphate
Step 2 of 3: 2-dehydro-3-deoxyphosphooctonate aldolase, gene kdsA (FTM_1383), UniProt B2SDK5, EC 2.5.1.55
  D-arabinose 5-phosphate + phosphoenolpyruvate + H2O = 3-deoxy-alpha-D-manno-2-octulosonate-8-phosphate + phosphate [RHEA:14053]
  Location: Cytoplasm
  Evidence for the pathway: by sequence model
